L-threonine degradation via oxydo-reductase pathway in Pyrococcus furiosus (strain ATCC 43587 / DSM 3638 / JCM 8422 / Vc1)

Class: Amino-acid degradation

Sub-pathway: glycine from L-threonine
Step 1 of 2: L-threonine 3-dehydrogenase, gene tdh (PF0991), UniProt Q8U259, EC 1.1.1.103
  L-threonine + NAD(+) = (2S)-2-amino-3-oxobutanoate + NADH + H(+) [RHEA:13161] PMID:16817900
  Cofactors: Zn(2+)
  Location: Cytoplasm
  Function: Catalyzes the NAD(+)-dependent oxidation of L-threonine to 2-amino-3-ketobutyrate. To a lesser extent, also catalyzes the oxidation of L-serine, D-threonine, butan-2,3-diol, butan-1,2-diol, and propan-1,2-diol and cannot oxidize other L-amino acids. Cannot utilize NADP(H) instead of NAD(H).
  Evidence for the pathway: curator inference (PMID:16817900)
